Organism: Homo sapiens
Source: CORUM
Cell line: SiHa cells, infected wwith MeV strain AK-1
Purification: anti bait coimmunoprecipitation
Reference: PMID 12620806

Subunits (4):
- STAT1 (signal transducer and activator of transcription 1): Signal transducer and activator of transcription 1-alpha/beta
- IFNAR2 (interferon alpha and beta receptor subunit 2): Interferon alpha/beta receptor 2
- IFNAR1 (interferon alpha and beta receptor subunit 1): Interferon alpha/beta receptor 1
- RACK1 (receptor for activated C kinase 1): Small ribosomal subunit protein RACK1

Complex: IFNAR1-IFNAR2-RACK1-STAT1 complex
Infection with measles virus (MeV)) leads to a tight complex between MeV proteins V and C and the IFNAR1-IFNAR2-RACK1-STAT1 complex. Consequently IFN-alpha signals are not transduced. (PMID:12620806)
Synonyms: IFN alpha receptor, type 1-RACK1-STAT1 complex; Interferon alpha receptor, type 1-RACK1-STAT1 complex
Functions: pattern recognition receptor signaling pathway; response to virus; modulation by virus of host process; cytokine-mediated signaling pathway; innate immune response; regulation of receptor signaling pathway via JAK-STAT; defense response to virus; regulation of type I interferon-mediated signaling pathway
